CERS4
Organism: Homo sapiens
Identifier: Q9HA82
Protein name: Ceramide synthase 4

Regulation collected from pathway and interaction resources:
1. CSNK2A1 (Casein kinase II subunit alpha) activates CERS4 [PhosphoSite, SIGNOR; PMID 26887952]
2. Phosphorylation at Ser342 by CSNK2A1 [PhosphoSite, SIGNOR; PMID 26887952]
3. Phosphorylation at Ser347 by CSNK2A1 [PhosphoSite, SIGNOR; PMID 26887952]
4. Phosphorylation at Ser349 by CSNK2A1 [PhosphoSite, SIGNOR; PMID 26887952]
5. Phosphorylation at Ser350 by CSNK2A1 [PhosphoSite, SIGNOR; PMID 26887952]

Intercellular roles and location: intracellular, receptor, transmembrane